MPH1 (SGD:S000001441)
GO-CAM causal activity model. Organism: Saccharomyces cerevisiae S288C.

Annotated activities:
- MPH1 has 3'-5' DNA helicase activity [direct assay: PMID 15634678]
- MPH1 has DNA/RNA helicase activity [direct assay: PMID 26966248]
- MPH1 has flap-structured DNA binding [direct assay: PMID 19181670]
- MPH1 acts in recombinational repair [mutant phenotype: PMID 19995966]
- MPH1 acts in interstrand cross-link repair [genetic interaction: PMID 22912599]
- MPH1 acts in DNA replication, Okazaki fragment processing [genetic interaction: PMID 19181670]
- MPH1 acts in donor selection [mutant phenotype, physical interaction: PMID 27257873]
- MPH1 acts in negative regulation of double-strand break repair via break-induced replication (part of telomere maintenance via telomere lengthening) [mutant phenotype: PMID 42014705]
- MPH1 acts in negative regulation of strand invasion [direct assay, mutant phenotype: PMID 19136626]
Other statements:
- CDC13 (located in chromosome, telomeric region) [direct assay: PMID 26966248]
- MPH1 (located in nucleus) [direct assay: PMID 10880470]
- MPH1 (located in nucleus) [direct assay: PMID 19995966]